L-histidine biosynthesis in Serratia proteamaculans (strain 568)

Class: Amino-acid biosynthesis

Sub-pathway: L-histidine from 5-phospho-alpha-D-ribose 1-diphosphate
Step 1 of 9: ATP phosphoribosyltransferase, gene hisG (Spro_1616), UniProt A8GC80, EC 2.4.2.17
  1-(5-phospho-beta-D-ribosyl)-ATP + diphosphate = 5-phospho-alpha-D-ribose 1-diphosphate + ATP [RHEA:18473]
  Cofactors: Mg(2+)
  Regulation: Feedback inhibited by histidine.
  Location: Cytoplasm
  Evidence for the pathway: by sequence model
Step 4 of 9: 1-(5-phosphoribosyl)-5-[(5-phosphoribosylamino)methylideneamino] imidazole-4-carboxamide isomerase, gene hisA (Spro_1611), UniProt A8GC75, EC 5.3.1.16
  1-(5-phospho-beta-D-ribosyl)-5-[(5-phospho-beta-D-ribosylamino)methylideneamino]imidazole-4-carboxamide = 5-[(5-phospho-1-deoxy-D-ribulos-1-ylimino)methylamino]-1-(5-phospho-beta-D-ribosyl)imidazole-4-carboxamide [RHEA:15469]
  Location: Cytoplasm
  Evidence for the pathway: by sequence model
Step 5 of 9: Imidazole glycerol phosphate synthase subunit HisF, gene hisF (Spro_1610), UniProt A8GC74, EC 4.3.2.10
  5-[(5-phospho-1-deoxy-D-ribulos-1-ylimino)methylamino]-1-(5-phospho-beta-D-ribosyl)imidazole-4-carboxamide + L-glutamine = D-erythro-1-(imidazol-4-yl)glycerol 3-phosphate + 5-amino-1-(5-phospho-beta-D-ribosyl)imidazole-4-carboxamide + L-glutamate + H(+) [RHEA:24793]
  Location: Cytoplasm
  Function: IGPS catalyzes the conversion of PRFAR and glutamine to IGP, AICAR and glutamate. The HisF subunit catalyzes the cyclization activity that produces IGP and AICAR from PRFAR using the ammonia provided by the HisH subunit.
  Evidence for the pathway: by sequence model
Step 7 of 9: Histidinol-phosphate aminotransferase, gene hisC (Spro_1614), UniProt A8GC78, EC 2.6.1.9
  L-histidinol phosphate + 2-oxoglutarate = 3-(imidazol-4-yl)-2-oxopropyl phosphate + L-glutamate [RHEA:23744]
  Cofactors: pyridoxal 5'-phosphate
  Evidence for the pathway: by sequence model
